Caption: There are 9 enzymes required for the synthesis of HBA from uroporphyrinogen III, six of which are SAM-dependent methyltransferases. The transformation of HBA into adenosylcobalamin requires a further 8 steps. In the adenosylcobalamin structure Ad stands for adenosine.
Paper: An enzyme-trap approach allows isolation of intermediates in cobalamin biosynthesis. Evelyne Deery, et al. Nat Chem Biol. 2012 Nov;8(11):933-940. PMC3480714, F1
Pathway figure: An enzyme-trap approach allows isolation of intermediates in cobalamin biosynthesis
